MNXR158061: 3-hydroxacyl-CoA dehydrogenase (24:0)

Reaction: 3-hydroxytetracosanoyl-CoA (MNXM1091846) + NAD(+) (MNXM8) = 3-oxo-tetracosanoyl-CoA (MNXM1091918) + NADH (MNXM10)
Not balanced or not checked.
Compounds:
- 3-hydroxytetracosanoyl-CoA (MNXM1091846; biggM:3httccoa)
- NAD(+) (MNXM8; chebi:57540), C21H26N7O14P2, charge -1, SMILES NC(=O)C1=CC=C[N+]([C@@H]2O[C@H](COP(=O)([O-])OP(=O)([O-])OC[C@H]3O[C@@H](N4C=NC5=C4N=CN=C5N)[C@H](O)[C@@H]3O)[C@@H](O)[C@H]2O)=C1
- 3-oxo-tetracosanoyl-CoA (MNXM1091918; biggM:3ottccoa)
- NADH (MNXM10; chebi:57945), C21H27N7O14P2, charge -2, SMILES NC(=O)C1=CN([C@@H]2O[C@H](COP(=O)([O-])OP(=O)([O-])OC[C@H]3O[C@@H](N4C=NC5=C4N=CN=C5N)[C@H](O)[C@@H]3O)[C@@H](O)[C@H]2O)C=CC1

The same reaction in each source database:
- BiGG HADH240_x (3-hydroxacyl-CoA dehydrogenase (24:0)): H+ + Nicotinamide adenine dinucleotide - reduced + 3-oxo-tetracosanoyl-CoA = Nicotinamide adenine dinucleotide + 3-hydroxytetracosanoyl-CoA
